Simplexvirus ribonucleoside-diphosphate reductase large subunit
KEGG ortholog K19448
Symbol: UL39
EC: 1.17.4.1

Pathways:
* Herpes simplex virus 1 infection (map05168)

Networks:
* Herpes simplex virus 1 (HSV-1) (nt06168)
* Apoptosis (nt06524)
* HSV ICP6 to extrinsic apoptotic pathway (N00579)

Functional classification:
* KEGG Orthology (KO) > Brite Hierarchies > Viral protein families > Viral proteins
* Enzymes > 1. Oxidoreductases > 1.17  Acting on CH or CH2 groups > 1.17.4  With a disulfide as acceptor > 1.17.4.1  ribonucleoside-diphosphate reductase
* Viral proteins > dsDNA viruses > Human herpes simplex virus 1/2

Cross-references:
* GO: 0004748

References:
* Lembo D and Brune W. Tinkering with a viral ribonucleotide reductase. Trends Biochem Sci 34:25-32 (2009) doi:10.1016/j.tibs.2008.09.008
* Mostafa HH et al. Herpes Simplex Virus 1 Mutant with Point Mutations in UL39 Is Impaired for Acute Viral Replication in Mice, Establishment of Latency, and Explant-Induced Reactivation. J Virol 92:e01654-17 (2018) doi:10.1128/JVI.01654-17
